L-xylose 1-dehydrogenase
Rhea reaction RHEA:15789

Enzyme classification: EC 1.1.1.113, L-xylose 1-dehydrogenase
Equation: L-xylose + NADP(+) = L-xylono-1,4-lactone + NADPH + H(+)
Left side:
- L-xylose [aldehydo-L-xylose]: CHEBI:17979; formula C5H10O5, charge 0; SMILES O=C[C@@H](O)[C@H](O)[C@@H](O)CO
- NADP(+) [NADP(3−)]: CHEBI:58349; formula C21H25N7O17P3, charge -3; SMILES NC(=O)c1ccc[n+]([C@@H]2O[C@H](COP(=O)([O-])OP(=O)([O-])OC[C@H]3O[C@@H](n4cnc5c(N)ncnc54)[C@H](OP(=O)([O-])[O-])[C@@H]3O)[C@@H](O)[C@H]2O)c1
Right side:
- L-xylono-1,4-lactone: CHEBI:18118; formula C5H8O5, charge 0; SMILES O=C1O[C@@H](CO)[C@@H](O)[C@@H]1O
- NADPH [NADPH(4−)]: CHEBI:57783; formula C21H26N7O17P3, charge -4; SMILES NC(=O)C1=CN([C@@H]2O[C@H](COP(=O)([O-])OP(=O)([O-])OC[C@H]3O[C@@H](n4cnc5c(N)ncnc54)[C@H](OP(=O)([O-])[O-])[C@@H]3O)[C@@H](O)[C@H]2O)C=CC1
- H(+) [hydron]: CHEBI:15378; formula H, charge 1; SMILES [H+]
Reaction SMILES (left to right): [H]C(=O)[C@@H](O)[C@H](O)[C@@H](O)CO.NC(=O)C1=CC=C[N+]([C@@H]2O[C@H](COP(=O)([O-])OP(=O)([O-])OC[C@H]3O[C@@H](N4C=NC5=C4N=CN=C5N)[C@H](OP(=O)([O-])[O-])[C@@H]3O)[C@@H](O)[C@H]2O)=C1>>O=C1O[C@@H](CO)[C@@H](O)[C@@H]1O.NC(=O)C1=CN([C@@H]2O[C@H](COP(=O)([O-])OP(=O)([O-])OC[C@H]3O[C@@H](N4C=NC5=C4N=CN=C5N)[C@H](OP(=O)([O-])[O-])[C@@H]3O)[C@@H](O)[C@H]2O)C=CC1.[H+]
Status: approved, chemically balanced.
Gene Ontology function: GO:0050037 L-xylose 1-dehydrogenase activity
Cross-references: MetaCyc L-XYLOSE-1-DEHYDROGENASE-RXN; KEGG R03586

Literature: PMID:13995171
